morroniside
Rattus norvegicus, Comparative Toxicogenomics Database, MeSH C488401

Morroniside results in increased expression of protein:
- Ang, Fgf2, Nrp1, Tek, Vegfa (PMID 24979385)
- Ctnnb1, Neurog2, Pax6, Tcf7l2, Wnt3a (PMID 24876057)

Morroniside results in increased expression of mRNA:
- Il10 (PMID 32595037)

Morroniside results in increased expression of mRNA alternative form:
- Pomc (PMID 32595037)

Interactions in context:
- LIPA affects the reaction [morroniside inhibits the reaction [TGFB1 protein results in increased expression of ACTA2 mRNA]] (PMID 35679793)
- morroniside inhibits the reaction [TGFB1 protein results in increased expression of ACTA2 mRNA] (PMID 35679793)
- morroniside inhibits the reaction [TGFB1 protein results in increased expression of ACTA2 protein] (PMID 35679793)
- morroniside inhibits the reaction [Hydrogen Peroxide results in decreased phosphorylation of AKT1 protein] (PMID 32954801)
- morroniside inhibits the reaction [Glucose results in decreased expression of ALPL mRNA] (PMID 32643284)
- [morroniside co-treated with Diosgenin] inhibits the reaction [Glucose results in increased expression of BAX protein] (PMID 28106847)
- morroniside inhibits the reaction [Glucose results in increased expression of BAX protein] (PMID 28106847)
- [morroniside co-treated with Diosgenin] inhibits the reaction [Glucose results in decreased expression of BCL2 protein] (PMID 28106847)
- morroniside inhibits the reaction [Glucose results in decreased expression of BCL2 protein] (PMID 28106847)
- morroniside inhibits the reaction [Hydrogen Peroxide results in increased expression of BECN1 protein] (PMID 32954801)
- morroniside inhibits the reaction [Glucose results in decreased expression of BGLAP mRNA] (PMID 32643284)
- morroniside inhibits the reaction [Glucose results in decreased expression of BGLAP protein] (PMID 32643284)
- morroniside inhibits the reaction [Glucose results in decreased expression of BMP2 mRNA] (PMID 32643284)
- 2-(4-morpholinyl)-8-phenyl-4H-1-benzopyran-4-one inhibits the reaction [morroniside inhibits the reaction [Hydrogen Peroxide results in increased activity of CASP3 protein]] (PMID 32954801)
- [morroniside co-treated with Diosgenin] inhibits the reaction [Glucose results in increased expression of and results in increased activity of CASP3 protein] (PMID 28106847)
- morroniside inhibits the reaction [Glucose results in increased expression of and results in increased activity of CASP3 protein] (PMID 28106847)
- morroniside inhibits the reaction [Hydrogen Peroxide results in increased activity of CASP3 protein] (PMID 32954801)
- Sirolimus inhibits the reaction [morroniside inhibits the reaction [Hydrogen Peroxide results in increased activity of CASP3 protein]] (PMID 32954801)
- morroniside inhibits the reaction [Hydrogen Peroxide results in decreased activity of CAT protein] (PMID 32954801)
- LIPA affects the reaction [morroniside inhibits the reaction [TGFB1 protein results in increased expression of COL1A1 mRNA]] (PMID 35679793)
- morroniside inhibits the reaction [TGFB1 protein results in increased expression of COL1A1 mRNA] (PMID 35679793)
- LIPA affects the reaction [morroniside inhibits the reaction [TGFB1 protein results in increased expression of COL3A1 mRNA]] (PMID 35679793)
- morroniside inhibits the reaction [TGFB1 protein results in increased expression of COL3A1 mRNA] (PMID 35679793)
- morroniside inhibits the reaction [TGFB1 protein results in increased expression of GATA3 mRNA] (PMID 35679793)
- morroniside inhibits the reaction [Glucose results in decreased expression of GLO1 mRNA] (PMID 32643284)
- morroniside inhibits the reaction [Glucose results in decreased expression of GLO1 protein] (PMID 32643284)
- morroniside inhibits the reaction [Glucose results in increased secretion of IL1B protein] (PMID 32643284)
- morroniside inhibits the reaction [Lipopolysaccharides results in increased expression of IL1B mRNA] (PMID 35279615)
- S-4-bromobenzylglutathione cyclopentyl diester inhibits the reaction [morroniside inhibits the reaction [Glucose results in increased secretion of IL1B protein]] (PMID 32643284)
- morroniside inhibits the reaction [Glucose results in increased secretion of IL6 protein] (PMID 32643284)
- morroniside inhibits the reaction [Lipopolysaccharides results in increased expression of IL6 mRNA] (PMID 35279615)
- S-4-bromobenzylglutathione cyclopentyl diester inhibits the reaction [morroniside inhibits the reaction [Glucose results in increased secretion of IL6 protein]] (PMID 32643284)
- morroniside results in increased expression of and results in increased phosphorylation of KDR protein (PMID 31991140)
- morroniside inhibits the reaction [TGFB1 protein results in decreased expression of LIPA mRNA] (PMID 35679793)
- morroniside inhibits the reaction [TGFB1 protein results in decreased expression of LIPA protein] (PMID 35679793)
- morroniside results in increased expression of and results in increased phosphorylation of MAPK1 protein (PMID 31991140)
- morroniside results in increased expression of and results in increased phosphorylation of MAPK3 protein (PMID 31991140)
- morroniside inhibits the reaction [Hydrogen Peroxide results in decreased phosphorylation of MTOR protein] (PMID 32954801)
- morroniside results in increased expression of and results in increased phosphorylation of PRKCD protein (PMID 31991140)
- morroniside inhibits the reaction [Lipopolysaccharides results in increased expression of and results in increased phosphorylation of RELA protein] (PMID 35279615)
- morroniside inhibits the reaction [Glucose results in decreased expression of RUNX2 mRNA] (PMID 32643284)
- morroniside inhibits the reaction [Glucose results in decreased expression of RUNX2 protein] (PMID 32643284)
- morroniside inhibits the reaction [Glucose results in decreased expression of SPP1 mRNA] (PMID 32643284)
- morroniside inhibits the reaction [Hydrogen Peroxide results in decreased expression of SQSTM1 protein] (PMID 32954801)
- morroniside results in increased expression of and results in increased phosphorylation of SRC protein (PMID 31991140)
- morroniside inhibits the reaction [Lipopolysaccharides results in increased expression of STAT3 protein] (PMID 35279615)
- morroniside inhibits the reaction [Glucose results in increased secretion of TNF protein] (PMID 32643284)
- morroniside inhibits the reaction [Lipopolysaccharides results in increased expression of TNF mRNA] (PMID 35279615)
- S-4-bromobenzylglutathione cyclopentyl diester inhibits the reaction [morroniside inhibits the reaction [Glucose results in increased secretion of TNF protein]] (PMID 32643284)

Effects on cell and tissue processes:
- [[morroniside results in increased vascular endothelial growth factor signaling pathway] which results in increased angiogenesis] which results in increased cerebral blood circulation, in Brain (PMID 27614236)
- morroniside results in increased angiogenesis involved in wound healing, in Myocardium, Arterioles, Endothelial Cells (PMID 31991140)
- 2-(4-morpholinyl)-8-phenyl-4H-1-benzopyran-4-one inhibits the reaction [morroniside inhibits the reaction [Hydrogen Peroxide results in increased apoptotic process]], in Granulosa Cells, Cells, Cultured (PMID 32954801)
- morroniside inhibits the reaction [Hydrogen Peroxide results in increased apoptotic process], in Granulosa Cells, Cells, Cultured (PMID 32954801)
- Sirolimus inhibits the reaction [morroniside inhibits the reaction [Hydrogen Peroxide results in increased apoptotic process]], in Granulosa Cells, Cells, Cultured (PMID 32954801)
- morroniside inhibits the reaction [Glucose results in decreased bone mineralization], in Femur, Bone Marrow, Mesenchymal Stem Cells (PMID 32643284)
- [morroniside co-treated with Diosgenin] inhibits the reaction [Glucose results in increased cardiac muscle cell apoptotic process], in Myocytes, Cardiac (PMID 28106847)
- morroniside inhibits the reaction [Glucose results in increased cardiac muscle cell apoptotic process], in Myocytes, Cardiac (PMID 28106847)
- [morroniside co-treated with Diosgenin] inhibits the reaction [Glucose results in decreased cardiac muscle cell proliferation], in Myocytes, Cardiac (PMID 28106847)
- morroniside inhibits the reaction [Glucose results in decreased cardiac muscle cell proliferation], in Myocytes, Cardiac (PMID 28106847)
- 2-(4-morpholinyl)-8-phenyl-4H-1-benzopyran-4-one inhibits the reaction [morroniside inhibits the reaction [Hydrogen Peroxide results in decreased cellular metabolic process]], in Granulosa Cells, Cells, Cultured (PMID 32954801)
- morroniside inhibits the reaction [Hydrogen Peroxide results in decreased cellular metabolic process], in Granulosa Cells, Cells, Cultured (PMID 32954801)
- Sirolimus inhibits the reaction [morroniside inhibits the reaction [Hydrogen Peroxide results in decreased cellular metabolic process]], in Granulosa Cells, Cells, Cultured (PMID 32954801)
- morroniside inhibits the reaction [Lipopolysaccharides results in increased cytokine production involved in inflammatory response], in Lung, Cell Line (PMID 35279615)
- 2-(4-morpholinyl)-8-phenyl-4H-1-benzopyran-4-one inhibits the reaction [morroniside inhibits the reaction [[Hydrogen Peroxide results in increased detection of oxidative stress] which results in increased abundance of Reactive Oxygen Species]], in Granulosa Cells, Cells, Cultured (PMID 32954801)
- morroniside inhibits the reaction [[Hydrogen Peroxide results in increased detection of oxidative stress] which results in increased abundance of Malondialdehyde], in Granulosa Cells, Cells, Cultured (PMID 32954801)
- morroniside inhibits the reaction [[Hydrogen Peroxide results in increased detection of oxidative stress] which results in increased abundance of Reactive Oxygen Species], in Granulosa Cells, Cells, Cultured (PMID 32954801)
- Sirolimus inhibits the reaction [morroniside inhibits the reaction [[Hydrogen Peroxide results in increased detection of oxidative stress] which results in increased abundance of Reactive Oxygen Species]], in Granulosa Cells, Cells, Cultured (PMID 32954801)
- morroniside inhibits the reaction [Hydrogen Peroxide results in decreased glutathione peroxidase activity], in Granulosa Cells, Cells, Cultured (PMID 32954801)
- morroniside results in decreased hepatic stellate cell activation, in Liver, Hepatic Stellate Cells, Cell Line (PMID 35679793)
- morroniside results in increased neurogenesis, in Lateral Ventricles, Neural Stem Cells (PMID 24876057)
- morroniside inhibits the reaction [Glucose results in decreased osteoblast differentiation], in Femur, Bone Marrow, Mesenchymal Stem Cells (PMID 32643284)
- S-4-bromobenzylglutathione cyclopentyl diester inhibits the reaction [morroniside inhibits the reaction [Glucose results in decreased osteoblast differentiation]], in Femur, Bone Marrow, Mesenchymal Stem Cells (PMID 32643284)
- morroniside inhibits the reaction [Glucose results in increased positive regulation of apoptotic process], in Femur, Bone Marrow, Mesenchymal Stem Cells (PMID 32643284)
- S-4-bromobenzylglutathione cyclopentyl diester inhibits the reaction [morroniside inhibits the reaction [Glucose results in increased positive regulation of apoptotic process]], in Femur, Bone Marrow, Mesenchymal Stem Cells (PMID 32643284)
- morroniside results in increased positive regulation of blood vessel endothelial cell proliferation involved in sprouting angiogenesis, in Brain, Microvessels (PMID 24979385)
- [morroniside co-treated with Diosgenin] inhibits the reaction [[Glucose results in increased reactive oxygen species biosynthetic process] which results in increased abundance of Reactive Oxygen Species], in Myocytes, Cardiac, Mitochondria, Heart (PMID 28106847)
- morroniside inhibits the reaction [[Glucose results in increased reactive oxygen species biosynthetic process] which results in increased abundance of Reactive Oxygen Species], in Myocytes, Cardiac, Mitochondria, Heart (PMID 28106847)
- morroniside affects regulation of blood-brain barrier permeability, in Blood-Brain Barrier (PMID 24979385)
- 2-(4-morpholinyl)-8-phenyl-4H-1-benzopyran-4-one inhibits the reaction [morroniside inhibits the reaction [Hydrogen Peroxide results in decreased superoxide dismutase activity]], in Granulosa Cells, Cells, Cultured (PMID 32954801)
- morroniside inhibits the reaction [Hydrogen Peroxide results in decreased superoxide dismutase activity], in Granulosa Cells, Cells, Cultured (PMID 32954801)
- Sirolimus inhibits the reaction [morroniside inhibits the reaction [Hydrogen Peroxide results in decreased superoxide dismutase activity]], in Granulosa Cells, Cells, Cultured (PMID 32954801)
- morroniside results in increased wound healing, in Lateral Ventricles, Neural Stem Cells (PMID 24876057)
